# Pipamperone (USAN/INN)
KEGG drug D02622
Also called: Floropipamide

Properties
Formula: C21H30FN3O2
Exact mass: 375.2322
Mol weight: 375.48

Efficacy
Antipsychotic, Dopamine D2 receptor antagonist

Targets
DRD2

Pathways of the targets
Neuroactive ligand-receptor interaction (hsa04080)
Dopaminergic synapse (hsa04728)

Interactions
Drug interaction

Class
Neuropsychiatric agent
DG01478  Dopamine antagonist
DG01474  Dopamine D2-receptor antagonist
DG03200  Antipsychotic agent
DG01940  Butyrophenone derivative

Classification
Anatomical Therapeutic Chemical (ATC) classification > N NERVOUS SYSTEM > N05 PSYCHOLEPTICS > N05A ANTIPSYCHOTICS > N05AD Butyrophenone derivatives > N05AD05 Pipamperone
Drug groups > Neuropsychiatric agent > DG01478  Dopamine antagonist > DG01474  Dopamine D2-receptor antagonist > DG00889  Pipamperone
Drug groups > Neuropsychiatric agent > DG03200  Antipsychotic agent > DG01940  Butyrophenone derivative > DG00889  Pipamperone
Target-based classification of drugs > G Protein-coupled receptors > Rhodopsin family > Dopamine > DRD2

Comment
Butyrophenone derivative
ATC code: N05AD05
Chemical structure group: DG00889
Product (DG00889): D01482<JP>

Cross-references
CAS: 1893-33-0
PubChem: 17396792
LigandBox: D02622
NIKKAJI: J7.805K
